# Nivegacetor (USAN/INN)
KEGG drug D13199

## Properties
Formula: C23H25F2N7O2
Exact mass: 469.2038
Mol weight: 469.49

## Efficacy
Dementia therapeutic agent, gamma-Secretase modulator

## Targets
PSEN1/PSENEN/NCSTN/APH1A

## Pathways of the targets
Notch signaling pathway (hsa04330)
Neurotrophin signaling pathway (hsa04722)
Alzheimer disease (hsa05010)

## Classification
Target-based classification of drugs > Peptidases and inhibitors > Aspartic peptidases > Presenilin family > PSEN1/PSENEN/NCSTN/APH1A

## Comment
Treatment of Alzheimer's disease

## Cross-references
CAS: 2443487-67-8
PubChem: 520621160
